ANAPC5: pathway-derived functional interactions
Reactome functional interaction network. Organism: Homo sapiens.

ANAPC5 acts on [catalysis, inhibition, same complex, shared input] CDK2.
ANAPC5 acts on [catalysis, same complex, shared input] RPS27A, UBA52, UBB, UBC.
ANAPC5 acts on [catalysis] CDC6, CDT1, GMNN.
ANAPC5 acts on and is acted on by [catalysis, same complex, shared input] ANAPC1, ANAPC10, ANAPC11, ANAPC15, ANAPC16, ANAPC2, ANAPC4, ANAPC7, BUB1B, BUB3, CDC16, CDC20, CDC23, CDC26, CDC27, CDK1, MAD2L1, UBE2C, UBE2D1, UBE2E1, UBE2S.
ANAPC5 acts on and is inhibited (-) by [activation, inhibition, same complex, shared input] EHMT1, EHMT2.
ANAPC5 acts on and is inhibited (-) by [activation, inhibition] VENTX.
ANAPC5 is acted on by [catalysis, same complex, shared input] CCNB1, PLK1.
ANAPC5 is acted on by [catalysis] ADRM1, PSMA1, PSMA2, PSMA3, PSMA4, PSMA5, PSMA6, PSMA7, PSMB1, PSMB2, PSMB3, PSMB4, PSMB5, PSMB6, PSMB7, PSMC1, PSMC2, PSMC3, PSMC4, PSMC5, PSMC6, PSMD1, PSMD11, PSMD12, PSMD13, PSMD14, PSMD2, PSMD3, PSMD6, PSMD7, PSMD8, SEM1.
ANAPC5 is functionally linked, without direction, to [same complex, shared input] AURKA, AURKB, FZR1, NEK2, PTTG1, RB1, SKP2.
ANAPC5 is functionally linked, without direction, to [same complex] ANAPC13.
ANAPC5 is functionally linked, without direction, to [same reaction] CEBPB, NFKB1, RELA.
ANAPC5 is inhibited by (-) [inhibition] CDKN1A, CDKN1B.